Oxidative Stress-Associated Protein Tyrosine Kinases and Phosphatases in Fanconi Anemia
Oxidative Stress-Associated Protein Tyrosine Kinases and Phosphatases in Fanconi Anemia. Jie Li, et al. Antioxid Redox Signal. 2014 May 10;20(14):2290-2301. PMC3995293, F5

Consequence of FA defects. The FA pathway serves during the DNA damaging sensing/signaling, DNA damage repair, and eliminating ROS by cooperating with various interactors, such as ATM/ATR, Foxo3a/STAT1, separately. Mutations of FA complementation groups lead to the FA phenotypes such as congenital abnormalities, cancer, and bone marrow failure.

Text mining of the figure suggests these Homo sapiens genes: ATM, ATR, IFNG, STAT1
